L-threonine biosynthesis in Bradyrhizobium sp. (strain ORS 278)

Class: Amino-acid biosynthesis

Sub-pathway: L-threonine from L-aspartate
Step 4 of 5: Homoserine kinase, gene thrB (BRADO6587), UniProt A4Z217, EC 2.7.1.39
  L-homoserine + ATP = O-phospho-L-homoserine + ADP + H(+) [RHEA:13985]
  Evidence for the pathway: by sequence model
